rb tumor suppressor/checkpoint signaling in response to dna damage

Organism: Homo sapiens
Source: BioCarta (as imported by the Pathway Interaction Database) rbpathway

Steps (the source gives no order; links and order are inferred where one step's product is used by another):

1.
ATM => ATM {active}
Activators (+): the process DNA damage
Next: step 2, step 9

2.
p53 (TP53) => p53 (TP53) {active} [nucleus]
Catalyst: ATM {active}
Next: step 3

3. Gene expression
Product: p21 (CDKN1A)
Activators (+): p53 (TP53) {active} [nucleus]
Next: step 4, step 8

4.
CDK1 {active} => CDK1
Catalyst: p21 (CDKN1A)
Next: step 5

5.
CDK1 => CDK1 {active}
Catalyst: CDC25 (RASGRF1)
Next: step 6, step 4, step 7

6.
CDK1 {active} => CDK1
Catalyst: WEE1
Next: step 5

7.
CDK1 {active} => CDK1
Catalyst: MYT1
Next: step 5

8.
CDK2 => CDK2 {inactive}
Catalyst: p21 (CDKN1A)

9.
CHK1 (CHEK1) => CHK1 (CHEK1) {active}
Catalyst: ATM {active}
Next: step 10

10. Complex assembly
CDC25 (RASGRF1) + 14-3-3 (YWHAH) => CDC25/14-3-3
Catalyst: CHK1 (CHEK1) {active}
Where:
  CDC25/14-3-3 = complex of 14-3-3 (YWHAH), CDC25 (RASGRF1)

11. Complex assembly
RB/E2F-1 => E2F-1 (E2F1) + RB (RB1) {active}
Catalyst: CDK2
Where:
  RB/E2F-1 = complex of RB (RB1), E2F-1 (E2F1)

12. Complex assembly
RB/E2F-1 => E2F-1 (E2F1) + RB (RB1) {active}
Catalyst: CDK4

Members (13): ATM, CDK1, CDK2, CDK4, CDKN1A, CHEK1, E2F1, MYT1, RASGRF1, RB1, TP53, WEE1, YWHAH